Regulator: miR-3173-5p
Type: microRNA
Organism: Homo sapiens
Identifier: URS00004216E6_9606

Targets:
- miR-3173-5p (microRNA) represses the expression of ACSL4 by translation regulation. PMID 37003125